Left side:
- 4alpha-methyl-5alpha-cholest-7-en-3beta-ol [4α-methyl-5α-cholest-7-en-3β-ol]: CHEBI:18378; formula C28H48O, charge 0; SMILES CC(C)CCC[C@@H](C)[C@H]1CC[C@H]2C3=CC[C@H]4[C@H](C)[C@@H](O)CC[C@]4(C)[C@H]3CC[C@]12C
- O2 [dioxygen]: CHEBI:15379; formula O2, charge 0; SMILES O=O
- 2 x Fe(II)-[cytochrome b5]: GENERIC:10438; reactive part Fe(2+) (CHEBI:29033)
- 2 x H(+) [hydron]: CHEBI:15378; formula H, charge 1; SMILES [H+]
Right side:
- 4alpha-hydroxymethyl-5alpha-cholest-7-en-3beta-ol [4α-hydroxymethyl-5α-cholest-7-en-3β-ol]: CHEBI:145941; formula C28H48O2, charge 0; SMILES CC(C)CCC[C@@H](C)[C@H]1CC[C@H]2C3=CC[C@H]4[C@H](CO)[C@@H](O)CC[C@]4(C)[C@H]3CC[C@]12C
- H2O [water]: CHEBI:15377; formula H2O, charge 0; SMILES O
- 2 x Fe(III)-[cytochrome b5]: GENERIC:10439; reactive part Fe(3+) (CHEBI:29034)
Reaction SMILES (left to right): [H][C@@]12CC[C@]([H])([C@H](C)CCCC(C)C)[C@@]1(C)CC[C@@]1([H])/C2=C\C[C@@]2([H])[C@H](C)[C@@H](O)CC[C@]12C.[Fe+2].[Fe+2].O=O.[H+].[H+]>>[H][C@@]12CC[C@]([H])([C@H](C)CCCC(C)C)[C@@]1(C)CC[C@@]1([H])/C2=C\C[C@@]2([H])[C@H](CO)[C@@H](O)CC[C@]12C.[Fe+3].[Fe+3].[H]O[H]
Status: approved, chemically balanced.

Literature: PMID:4398294

These participants make up RHEA:62756: 4alpha-methyl-5alpha-cholest-7-en-3beta-ol + 2 Fe(II)-[cytochrome b5] + O2 + 2 H(+) = 4alpha-hydroxymethyl-5alpha-cholest-7-en-3beta-ol + 2 Fe(III)-[cytochrome b5] + H2O
Comment: RHEA:62756 part of RHEA:62768
